SynGO synapse annotation of Praf2
GO-CAM causal activity model. Organism: Mus musculus.
Rationale: Fig. 9: "PRAF2 is expressed in post and presynaptic terminals of the VTA." "A, B, PRAF2 immunoperoxidase staining is present in axosomatic contacts. PRAF2 is readily detected as a dark amorphous, diaminobenzidine (DAB) reaction product, staining the vesicles ... and mitochondria enclosed in the axon terminal." "Gold particles labeling in axon terminals ... contacting neuronal soma (H) or dendrite (I)." "Both asymmetric (Fig. 9A, B, D, F, G) and symmetric (Fig. 9C, E) synapses were stained, suggesting that PRAF2 is expressed in excitatory and inhibitory synapses.". Experimental description: Anatomical and ultrastructural study of PRAF2 expression in the mouse central nervous system (Title of the paper) PRAF2 antibody (ARP American Research Products, Massachusetts, USA, JM4/PRAF2, #L166), an affinity-purified rabbit polyclonal antiserum raised against amino acid residues 165-178 of PRAF2 (p.4171)
Gene products: Praf2

Annotated activities:
1. activity of Praf2 [PMID 26645984]
   occurs in: presynapse (part of glutamatergic synapse (part of ventral tegmental area)) [PMID 26645984]

2. activity of Praf2 [PMID 26645984]
   occurs in: presynapse (part of GABA-ergic synapse (part of ventral tegmental area)) [PMID 26645984]